Reaction: H2O + IMP + 3-Acetylpyridine-adenine dinucleotide <-> H+ + XMP + Reduced 3-acetylpyridine-adenine dinucleotide (SABIO-RK)

Cryptosporidium parvum: IMP dehydrogenase (EC 1.1.1.205), 56k.02 (Q8T6T2). Source: Cryptosporidium parvum IMP dehydrogenase: identification of functional, structural, and dynamic properties that can be exploited for drug design (PMID 15269207).
  3-Acetylpyridine-adenine dinucleotide + IMP + H2O => XMP + Reduced 3-acetylpyridine-adenine dinucleotide + H+; rate law Michaelis-Menten; recombinant; pH 8, 25 °C; concentration(unknown compound) 3.4e-08 M, kcat 1.4 ± 0.1 s^-1, kcat/Km(3-Acetylpyridine-adenine dinucleotide) 8200 ± 200 M^-1 s^-1, concentration(IMP) 0.00025 M, Km(3-Acetylpyridine-adenine dinucleotide) 0.000175 ± 4e-06 M
Homo sapiens: IMP dehydrogenase (EC 1.1.1.205).
  IMP + H2O + 3-Acetylpyridine-adenine dinucleotide => H+ + Reduced 3-acetylpyridine-adenine dinucleotide + XMP; rate law Sequential; recombinant; pH 8, 25 °C; Vmax/Km(3-Acetylpyridine-adenine dinucleotide) 2.1e+04 ± 2000 M^-1 s^-1, Km(IMP) 3.4e-05 ± 5e-06 M, Km(3-Acetylpyridine-adenine dinucleotide) 3e-05 ± 5e-06 M, Vmax/Km(IMP) 2.3e+04 ± 2000 M^-1 s^-1, kcat 0.62 ± 0.05 s^-1
Tritrichomonas foetus: IMP dehydrogenase (EC 1.1.1.205), IMPDH (P50097). Source: Kinetic mechanism of Tritrichomonas foetus inosine 5'-monophosphate dehydrogenase (PMID 10029522).
  H2O + 3-Acetylpyridine-adenine dinucleotide + IMP => H+ + XMP + Reduced 3-acetylpyridine-adenine dinucleotide; rate law Sequential; recombinant; pH 8, 25 °C; Km(IMP) 5.3e-06 ± 1.4e-06 M, Km(3-Acetylpyridine-adenine dinucleotide) 0.00045 ± 0.00016 M, kcat 3.8 ± 0.3 s^-1, Vmax/Km(3-Acetylpyridine-adenine dinucleotide) 8500 ± 2700 M^-1 s^-1, concentration(IMP) 0.0001 M, Kd(IMP) 1.5e-07 M